MIBiG BGC0002115: streptamidine

Organism: Streptomyces albidoflavus J1074 (NCBI taxon 1886)
Biosynthetic class: ribosomal, unmodified (precursor peptide amiA, core HLSATH; other crosslink between residues 1 and 2)
Locus: CP004370.1, positions 6498603-6513041. Evidence linking the locus to the compound: Knock-out studies; Heterologous expression; Gene expression correlated with compound production
Annotation: completeness complete, quality questionable.

Compounds
- streptamidine: C28H42N10O8, 646.3187 Da; SMILES CC(C)CC1NC(=O)[C@H](CC2=CN=C[NH]2)N=C1N[C@@H](CO)C(=O)N[C@@H](C)C(=O)N[C@H](C(=O)N[C@@H](CC1=CN=C[NH]1)C(=O)O)[C@@H](C)O; structure evidence: NMR; Mass spectrometry; Chemical derivatisation; database ids npatlas:NPA033017

Genes, in cluster order
- amiX (XNR_5767, AGI92072.1; 417 aa, - strand): Oxidoreductase. mutant: Reduced streptamidine production, accumulation of shunt metabolites
- amiF1 (XNR_5768, AGI92073.1; 329 aa, + strand): ABC Fe(3+) transporter. predicted role: transport; mutant: Abolished production of all pathway metabolites
- amiF2 (XNR_5769, AGI92074.1; 344 aa, + strand): iron ABC transporter. predicted role: transport; mutant: Abolished production of all pathway metabolites
- amiF3 (XNR_5770, AGI92075.1; 351 aa, + strand): Iron ABC transporter. predicted role: transport; mutant: Abolished production of all pathway metabolites
- amiF4 (XNR_5771, AGI92076.1; 278 aa, + strand): Iron(III) dicitrate transport system permease. predicted role: transport; mutant: Abolished production of all pathway metabolites
- amiA (XNR_5772, AGI92077.1; 44 aa, + strand): RiPP Precursor peptide. mutant: Abolished production of all pathway metabolites
- amiB (XNR_5773, AGI92078.1; 281 aa, + strand): E1-like protein. mutant: Abolished production of all pathway metabolites
- amiC (XNR_5774, AGI92079.1; 508 aa, + strand): Hydrolase CocE/NonD family protein. mutant: Abolished production of all pathway metabolites
- amiD (XNR_5775, AGI92080.1; 455 aa, + strand): YcaO-domain protein. predicted role: biosynthetic; mutant: Abolished production of all pathway metabolites; domains YcaO
- amiE (XNR_5776, AGI92081.1; 435 aa, + strand): dehydrogenase. mutant: Abolished streptamidine production, accumulation of shunt metabolites
- amiT1 (XNR_5777, AGI92082.1; 581 aa, + strand): HlyB/MsbA family ABC transporter. predicted role: transport; mutant: No phenotype
- amiT2 (XNR_5778, AGI92083.1; 594 aa, + strand): ABC efflux pump. predicted role: transport; mutant: No phenotype

References: doi:10.1101/2020.05.04.076059